Possible Homo sapiens genes, matched automatically to the figure's text: IFNR, CD4, CXCR3, S100A8, CXCL9, CXCL10

Caption: Panoramic comparison of the immune microenvironment in vitiligo and melanoma. (A) The features of vitiligo lesions include inflammatory infiltration, increased fragility of melanocytes, heightened secretion of IL-17 by CD4 + T cells leading to enhanced cytotoxicity, upregulation of interleukin receptors and chemokine receptors, augmented antigen presentation ability of langerhans cells, and pro-inflammatory characteristics exhibited by mono. phagocytes. Additionally, fibroblasts and KRTs demonstrate heightened activity in the IFN-γ and JAK-STAT pathways under oxidative stress, resulting in increased secretion of pro-inflammatory factors like CXCL9/10 and facilitation of CD8 + T cell recruitment. (B) In contrast, melanoma lesions exhibit inert infiltration, increased resistance of melanocytes, heightened immune suppressive function of Treg cells, decreased cytotoxicity, migration, and activation functions of CD8 + T cells, reduced antigen presentation function of langerhans cells, and anti-inflammatory characteristics displayed by mono. phagocytes. Both fibroblasts and KRTs remain under low levels of stress
Paper: A Comparative Analysis Dissecting the Immune Landscape of Vitiligo and Melanoma from a single-cell Perspective: Two Sides of the Same Coin?. Yongkai Yu, et al. Inflammation. 2025 Jul 3;48(6). PMC12722509, F8
Pathway figure: Panoramic comparison of the immune microenvironment in vitiligo and melanoma
